3,4-dihydroxyphenylalanine oxidative deaminase
Rhea reaction RHEA:25880

Enzyme classification: EC 1.13.12.15, 3,4-dihydroxyphenylalanine oxidative deaminase
Equation: 2 L-dopa + O2 = 2 3-(3,4-dihydroxyphenyl)pyruvate + 2 NH4(+)
Participants:
- 2 x L-dopa [L-dopa zwitterion]: CHEBI:57504; formula C9H11NO4, charge 0; SMILES [NH3+][C@@H](Cc1ccc(O)c(O)c1)C(=O)[O-]
- O2 [dioxygen]: CHEBI:15379; formula O2, charge 0; SMILES O=O
- 2 x 3-(3,4-dihydroxyphenyl)pyruvate [3,4-dihydroxyphenylpyruvate]: CHEBI:29055; formula C9H7O5, charge -1; SMILES O=C([O-])C(=O)Cc1ccc(O)c(O)c1
- 2 x NH4(+) [ammonium]: CHEBI:28938; formula H4N, charge 1; SMILES [NH4+]
Reaction SMILES (left to right): [NH3+][C@@H](CC1=CC=C(O)C(O)=C1)C(=O)[O-].[NH3+][C@@H](CC1=CC=C(O)C(O)=C1)C(=O)[O-].O=O>>O=C([O-])C(=O)CC1=CC(O)=C(O)C=C1.O=C([O-])C(=O)CC1=CC(O)=C(O)C=C1.[H][N+]([H])([H])[H].[H][N+]([H])([H])[H]
Status: approved, chemically balanced.
Cross-references: MetaCyc RXN-9773; KEGG R08920

Literature: PMID:18923551
